ADAP2 (ArfGAP with dual PH domains 2)
Signalling relations curated in SPIKE. Organism: Homo sapiens.

Interacts with: PRNP [PMID 18482256]; EEF1G (IP) [PMID 16169070]